SynGO synapse annotation of Lrfn3
GO-CAM causal activity model. Organism: Rattus norvegicus.
Rationale: LRFN3 form homophilic trans-cellular associations in coculture assays. LRFN3 was localized largely to the cell membrane of neuronal processes (Fig. 7). At synapses, these included both the synaptic and extrasynaptic membranes on both presynaptic and postsynaptic sides, as well as the cell membrane of other structures such as neuron somas (Fig. 7D) and myelinated axons (Fig. 7H). In many cases, plasma membrane-associated gold could be found on both sides of adjacent membrane appositions (Fig. 7, A-D, F, and G).. Experimental description: EXPERIMENTAL PROCEDURES Immunocytochemistry For co-culture experiments with hippocampal neurons and HeLa cells, neurons were cultured as previously described (11, 22). (ref. 11) Hippocampal neuronal cultures. Embryonic day 18 (E18) hippocampi from Sprague Dawley rats were dissected and dissociated with trypsin EDTA (Invitrogen). Light and Electron Microscopy For immunogold labeling, sections of the rat brain were processed as described previously (28, 29). SALM 1-5 cDNA Constructs-Cloning of the SALM family members was previously described (11). (ref. 11) Cloning of SALM1-SALM4 and cDNA constructs. SALM1, SALM2, and SALM4 were obtained by PCR cloning from a mouse brain cDNA library (BD Biosciences Clontech). SALM3 was obtained from the Integrated Molecular Analysis of Genomes and their Expression (IMAGE) Consortium (clone MGC:36545; IMAGE:4951386).

Annotated activities:
1. activity of Lrfn3 [PMID 18227064]
   part of: synaptic membrane adhesion (occurs in hippocampal formation) [PMID 18227064]

Gene products: Lrfn3